A KEGG ortholog group

[Diseases]
* Filippi syndrome (H01857)

[Functional classification]
* KEGG Orthology (KO) > Brite Hierarchies > Protein families: genetic information processing > Chromosome and associated proteins
* Chromosome and associated proteins > Eukaryotic type > Centrosome formation proteins > Other centrosome associated proteins

The ortholog described above: cytoskeleton-associated protein 2
KEGG ortholog K16769
Symbol: CKAP2

[Genes in model organisms]
* Homo sapiens (human): CKAP2L, CKAP2
* Mus musculus (house mouse): Ckap2l, Ckap2
* Rattus norvegicus (rat): Ckap2, Ckap2l
* Danio rerio (zebrafish): si:ch211-266i6.3, ckap2l

[References]
* Seki A and Fang G. CKAP2 is a spindle-associated protein degraded by APC/C-Cdh1 during mitotic exit. J Biol Chem 282:15103-13 (2007) doi:10.1074/jbc.M701688200
* Jin Y et al. Identification of a mouse cytoskeleton-associated protein, CKAP2, with microtubule-stabilizing properties. Cancer Sci 95:815-21 (2004) doi:10.1111/j.1349-7006.2004.tb02187.x
